pyrachlostrobin
Danio rerio, Comparative Toxicogenomics Database, MeSH C513428

Pyrachlostrobin results in increased expression of mRNA:
- il1b, thraa, thrb, tp53, tshba (PMID 29091792)
- mt-atp6, mt-co1, sod1, sod2 (PMID 33548355)
- baxa, casp9 (PMID 31600620)
- pbx1a (PMID 33360065)

Pyrachlostrobin results in decreased expression of mRNA:
- mt-cyb (PMID 33548355)
- tnfb (PMID 29091792)

Interactions in context:
- [iprodione co-treated with pyrachlostrobin] results in decreased expression of BAXA mRNA (PMID 29091792)
- [pyrimethanil co-treated with pyrachlostrobin co-treated with acetamiprid] results in increased expression of BAXA mRNA (PMID 29091792)
- [pyrimethanil co-treated with pyrachlostrobin] results in decreased expression of BAXA mRNA (PMID 29091792)
- [iprodione co-treated with pyrachlostrobin co-treated with acetamiprid co-treated with iprodione] results in increased expression of CASP8 mRNA (PMID 29091792)
- [iprodione co-treated with pyrachlostrobin co-treated with acetamiprid] results in increased expression of CASP8 mRNA (PMID 29091792)
- [iprodione co-treated with pyrachlostrobin] results in decreased expression of CASP8 mRNA (PMID 29091792)
- [iprodione co-treated with pyrachlostrobin] results in increased expression of CASP9 mRNA (PMID 29091792)
- [pyrachlostrobin co-treated with pyrimethanil co-treated with acetamiprid] results in decreased expression of CASP9 mRNA (PMID 29091792)
- [iprodione co-treated with pyrachlostrobin] results in decreased expression of CAT mRNA (PMID 29091792)
- [pyrimethanil co-treated with pyrachlostrobin co-treated with acetamiprid] results in increased expression of CAT mRNA (PMID 29091792)
- [iprodione co-treated with pyrachlostrobin co-treated with acetamiprid] results in increased expression of CRHB mRNA (PMID 29091792)
- [iprodione co-treated with pyrachlostrobin] results in decreased expression of CRHB mRNA (PMID 29091792)
- [iprodione co-treated with pyrimethanil co-treated with pyrachlostrobin co-treated with acetamiprid] results in increased expression of CRHB mRNA (PMID 29091792)
- [iprodione co-treated with pyrimethanil co-treated with pyrachlostrobin] results in increased expression of CRHB mRNA (PMID 29091792)
- [pyrimethanil co-treated with pyrachlostrobin co-treated with acetamiprid] results in decreased expression of CRHB mRNA (PMID 29091792)
- [iprodione co-treated with pyrachlostrobin] results in increased expression of CXCL18B mRNA (PMID 29091792)
- [iprodione co-treated with pyrimethanil co-treated with pyrachlostrobin co-treated with acetamiprid] results in increased expression of CXCL18B mRNA (PMID 29091792)
- [iprodione co-treated with pyrimethanil co-treated with pyrachlostrobin] results in increased expression of CXCL18B mRNA (PMID 29091792)
- [pyrachlostrobin co-treated with acetamiprid] affects the expression of CXCL18B mRNA (PMID 29091792)
- [pyrimethanil co-treated with pyrachlostrobin co-treated with acetamiprid] results in decreased expression of CXCL18B mRNA (PMID 29091792)
- [pyrimethanil co-treated with pyrachlostrobin] results in increased expression of CXCL18B mRNA (PMID 29091792)
- [iprodione co-treated with pyrachlostrobin co-treated with acetamiprid] results in decreased expression of CYP19A1A mRNA (PMID 29091792)
- [iprodione co-treated with pyrachlostrobin] results in decreased expression of CYP19A1A mRNA (PMID 29091792)
- [iprodione co-treated with pyrimethanil co-treated with pyrachlostrobin co-treated with acetamiprid] results in increased expression of CYP19A1A mRNA (PMID 29091792)
- [iprodione co-treated with pyrimethanil co-treated with pyrachlostrobin] results in increased expression of CYP19A1A mRNA (PMID 29091792)
- [pyrimethanil co-treated with pyrachlostrobin co-treated with acetamiprid] results in increased expression of CYP19A1A mRNA (PMID 29091792)
- [iprodione co-treated with pyrachlostrobin] results in decreased expression of ESR1 mRNA (PMID 29091792)
- [iprodione co-treated with pyrimethanil co-treated with pyrachlostrobin co-treated with acetamiprid] affects the expression of ESR1 mRNA (PMID 29091792)
- [pyrimethanil co-treated with pyrachlostrobin co-treated with acetamiprid] results in increased expression of ESR1 mRNA (PMID 29091792)
- [pyrimethanil co-treated with pyrachlostrobin] results in increased expression of ESR1 mRNA (PMID 29091792)
- [iprodione co-treated with pyrachlostrobin co-treated with acetamiprid] results in increased expression of IL1B mRNA (PMID 29091792)
- [iprodione co-treated with pyrachlostrobin] results in increased expression of IL1B mRNA (PMID 29091792)
- [iprodione co-treated with pyrimethanil co-treated with pyrachlostrobin co-treated with acetamiprid] results in increased expression of IL1B mRNA (PMID 29091792)
- [pyrachlostrobin co-treated with acetamiprid] results in increased expression of IL1B mRNA (PMID 29091792)
- [pyrimethanil co-treated with pyrachlostrobin co-treated with acetamiprid] results in increased expression of IL1B mRNA (PMID 29091792)
- [pyrimethanil co-treated with pyrachlostrobin] results in increased expression of IL1B mRNA (PMID 29091792)
- [iprodione co-treated with pyrachlostrobin co-treated with acetamiprid] results in increased expression of SOD1 mRNA (PMID 29091792)
- [iprodione co-treated with pyrachlostrobin co-treated with acetamiprid co-treated with pyrimethanil] results in increased expression of SOD2 mRNA (PMID 29091792)
- [iprodione co-treated with pyrachlostrobin co-treated with acetamiprid] results in increased expression of SOD2 mRNA (PMID 29091792)
- [iprodione co-treated with pyrachlostrobin co-treated with acetamiprid] results in increased expression of THRAA mRNA (PMID 29091792)
- pyrachlostrobin binds to and results in increased activity of THRAA protein (PMID 33049310)
- [pyrachlostrobin co-treated with acetamiprid] results in increased expression of THRAA mRNA (PMID 29091792)
- [pyrachlostrobin co-treated with iprodione co-treated with pyrimethanil co-treated with acetamiprid] results in increased expression of THRAA mRNA (PMID 29091792)
- [pyrimethanil co-treated with pyrachlostrobin] results in decreased expression of THRAA mRNA (PMID 29091792)
- [iprodione co-treated with pyrachlostrobin co-treated with acetamiprid] results in increased expression of THRB mRNA (PMID 29091792)
- [iprodione co-treated with pyrachlostrobin] results in decreased expression of THRB mRNA (PMID 29091792)
- [iprodione co-treated with pyrimethanil co-treated with pyrachlostrobin co-treated with acetamiprid] results in increased expression of THRB mRNA (PMID 29091792)
- [iprodione co-treated with pyrimethanil co-treated with pyrachlostrobin] results in decreased expression of THRB mRNA (PMID 29091792)
- [pyrachlostrobin co-treated with acetamiprid] results in increased expression of THRB mRNA (PMID 29091792)
- [pyrimethanil co-treated with pyrachlostrobin co-treated with acetamiprid] results in increased expression of THRB mRNA (PMID 29091792)
- [pyrimethanil co-treated with pyrachlostrobin] results in decreased expression of THRB mRNA (PMID 29091792)
- [iprodione co-treated with pyrachlostrobin co-treated with acetamiprid] results in increased expression of TNFB mRNA (PMID 29091792)
- [iprodione co-treated with pyrachlostrobin] results in increased expression of TNFB mRNA (PMID 29091792)
- [iprodione co-treated with pyrimethanil co-treated with pyrachlostrobin co-treated with acetamiprid] results in increased expression of TNFB mRNA (PMID 29091792)
- [iprodione co-treated with pyrimethanil co-treated with pyrachlostrobin] results in increased expression of TNFB mRNA (PMID 29091792)
- [pyrachlostrobin co-treated with acetamiprid] affects the expression of TNFB mRNA (PMID 29091792)
- [pyrimethanil co-treated with pyrachlostrobin co-treated with acetamiprid] results in increased expression of TNFB mRNA (PMID 29091792)
- [pyrimethanil co-treated with pyrachlostrobin] results in increased expression of TNFB mRNA (PMID 29091792)
- [iprodione co-treated with pyrachlostrobin] results in decreased expression of TP53 mRNA (PMID 29091792)
- [iprodione co-treated with pyrimethanil co-treated with pyrachlostrobin co-treated with acetamiprid] results in increased expression of TP53 mRNA (PMID 29091792)
- [iprodione co-treated with pyrimethanil co-treated with pyrachlostrobin] results in increased expression of TP53 mRNA (PMID 29091792)
- [pyrimethanil co-treated with pyrachlostrobin co-treated with acetamiprid] results in increased expression of TP53 mRNA (PMID 29091792)
- [pyrimethanil co-treated with pyrachlostrobin] results in decreased expression of TP53 mRNA (PMID 29091792)
- [iprodione co-treated with pyrachlostrobin co-treated with acetamiprid] results in increased expression of TSHBA mRNA (PMID 29091792)
- [iprodione co-treated with pyrachlostrobin] results in increased expression of TSHBA mRNA (PMID 29091792)
- [iprodione co-treated with pyrimethanil co-treated with pyrachlostrobin co-treated with acetamiprid] results in increased expression of TSHBA mRNA (PMID 29091792)
- [iprodione co-treated with pyrimethanil co-treated with pyrachlostrobin] results in increased expression of TSHBA mRNA (PMID 29091792)
- [pyrimethanil co-treated with pyrachlostrobin] results in decreased expression of TSHBA mRNA (PMID 29091792)

Effects on cell and tissue processes:
- pyrachlostrobin affects ATP metabolic process, in Mitochondria (PMID 33548355)
- [pyrachlostrobin affects ATP metabolic process] which results in decreased abundance of Adenosine Triphosphate, in Mitochondria (PMID 33548355)
- pyrachlostrobin affects bone development, in Spine (PMID 33548355)
- pyrachlostrobin affects bone development, in Tail (PMID 33548355)
- pyrachlostrobin results in decreased cellular respiration, in Embryo, Nonmammalian, Mitochondria (PMID 33548355)
- pyrachlostrobin results in decreased cellular respiration, in Embryo, Nonmammalian (PMID 33360065)
- pyrachlostrobin affects embryo development, in Embryo, Nonmammalian (PMID 31600620)
- pyrachlostrobin results in decreased embryo development, in Embryo, Nonmammalian (PMID 33360065)
- pyrachlostrobin results in decreased exploration behavior, in Embryo, Nonmammalian (PMID 31600620)
- pyrachlostrobin affects hatching, in Embryo, Nonmammalian (PMID 33548355)
- pyrachlostrobin results in decreased hatching, in Embryo, Nonmammalian (PMID 33360065)
- pyrachlostrobin affects larval development (PMID 33548355)
- pyrachlostrobin affects larval development, in Yolk Sac (PMID 33548355)
- [pyrachlostrobin affects larval development] which affects pericardium development (PMID 33548355)
- pyrachlostrobin results in increased larval locomotory behavior, in Embryo, Nonmammalian (PMID 33360065)
- pyrachlostrobin affects lipid catabolic process, in Embryo, Nonmammalian (PMID 33548355)
- [pyrachlostrobin affects lipid catabolic process] which results in increased abundance of Malondialdehyde, in Embryo, Nonmammalian (PMID 33548355)
- pyrachlostrobin results in decreased multicellular organismal locomotion (PMID 33548355)
- pyrachlostrobin affects oxygen metabolic process, in Embryo, Nonmammalian (PMID 31600620)
- [pyrachlostrobin affects oxygen metabolic process] which results in decreased metabolism of Oxygen, in Embryo, Nonmammalian (PMID 31600620)
- pyrachlostrobin affects pericardium development, in Pericardium (PMID 33548355)
- pyrachlostrobin affects reactive oxygen species metabolic process, in Embryo, Nonmammalian (PMID 33548355)
- [pyrachlostrobin affects reactive oxygen species metabolic process] which results in increased abundance of Reactive Oxygen Species, in Embryo, Nonmammalian (PMID 33548355)
- pyrachlostrobin results in decreased respiratory system process, in Embryo, Nonmammalian (PMID 31600620)
- [pyrachlostrobin results in decreased respiratory system process] which results in decreased uptake of Oxygen, in Embryo, Nonmammalian (PMID 31600620)
- acetamiprid inhibits the reaction [pyrachlostrobin results in increased response to fungicide], in Embryo, Nonmammalian (PMID 29091792)
- [iprodione co-treated with pyrachlostrobin] promotes the reaction [acetamiprid results in increased response to fungicide], in Embryo, Nonmammalian (PMID 29091792)
- [iprodione co-treated with pyrimethanil] promotes the reaction [pyrachlostrobin results in increased response to fungicide], in Embryo, Nonmammalian (PMID 29091792)
- iprodione promotes the reaction [pyrachlostrobin results in increased response to fungicide], in Embryo, Nonmammalian (PMID 29091792)
- [pyrachlostrobin co-treated with pyrimethanil co-treated with acetamiprid] results in increased response to fungicide, in Embryo, Nonmammalian (PMID 29091792)
- [pyrachlostrobin co-treated with pyrimethanil] results in increased response to fungicide, in Embryo, Nonmammalian (PMID 29091792)
- pyrachlostrobin inhibits the reaction [acetamiprid results in increased response to fungicide], in Embryo, Nonmammalian (PMID 29091792)
- pyrachlostrobin promotes the reaction [iprodione results in increased response to fungicide], in Embryo, Nonmammalian (PMID 29091792)
- pyrachlostrobin results in increased response to fungicide, in Embryo, Nonmammalian (PMID 29091792)
- pyrachlostrobin results in increased superoxide dismutase activity, in Embryo, Nonmammalian (PMID 33548355)
- pyrachlostrobin affects swim bladder morphogenesis, in Embryo, Nonmammalian (PMID 33360065)
- pyrachlostrobin results in decreased ubiquinol-cytochrome-c reductase activity, in Mitochondria (PMID 33548355)
